Organism: Homo sapiens
Source: CollecTRI2
Regulator class: candidate transcription cofactor
Content: signed links from curated resources and from text mining of abstracts (ExTRI2); counts in brackets are statements of an increase or a decrease

Activated targets (17):
- ACTA1 (actin alpha 1, skeletal muscle): ExTRI2; PMID 35933565
- CCND2 (cyclin D2): ExTRI2; PMID 26450788
- CHEK2 (checkpoint kinase 2): ExTRI2; PMID 21676867
- CPT1A (carnitine palmitoyltransferase 1A): ExTRI2; PMID 36427397
- FOXG1 (forkhead box G1): ExTRI2; PMID 32971117
- GNPNAT1 (glucosamine-phosphate N-acetyltransferase 1): ExTRI2; PMID 35975106
- GSX2 (GS homeobox 2): ExTRI2; PMID 32971117
- HBA2 (hemoglobin subunit alpha 2): ExTRI2; PMID 18629613
- IL2 (interleukin 2): ExTRI2; PMID 17118612
- IRX3 (iroquois homeobox 3): ExTRI2; PMID 32971117
- NBN (nibrin): ExTRI2; PMID 21676867
- NEUROD1 (neuronal differentiation 1): ExTRI2; PMID 32971117
- PTK2 (protein tyrosine kinase 2): ExTRI2 (3 up, 0 down); PMID 24742605
- SALL4 (spalt like transcription factor 4): ExTRI2; PMID 28924034
- SHH (sonic hedgehog signaling molecule): ExTRI2; PMID 33177537
- SOX1 (SRY-box transcription factor 1): ExTRI2; PMID 32971117
- TWIST1 (twist family bHLH transcription factor 1): ExTRI2; PMID 27693633

Repressed targets (43):
- ABCB1 (ATP binding cassette subfamily B member 1): ExTRI2; PMID 17088979
- BCL2 (BCL2 apoptosis regulator): ExTRI2; PMID 31000662
- BCL2L11 (BCL2 like 11): ExTRI2; PMID 20237291
- CDH1 (cadherin 1): ExTRI2 (0 up, 8 down); PMID 37037816, 33608512, 27693633, 31300294
- CDK1 (cyclin dependent kinase 1): ExTRI2; PMID 25533466
- CDKN1A (cyclin dependent kinase inhibitor 1A): ExTRI2 (0 up, 4 down); PMID 28529595, 24497168, 31144530
- CDKN2A (cyclin dependent kinase inhibitor 2A): ExTRI2 (0 up, 3 down); PMID 24497168, 17210787, 27693633, 27730210
- CXCL8 (C-X-C motif chemokine ligand 8): NTNU Curated; PMID 22031506
- DCTN6 (dynactin subunit 6): ExTRI2; PMID 28529595
- DNAH8 (dynein axonemal heavy chain 8): ExTRI2; PMID 17088979
- EGR1 (early growth response 1): ExTRI2 (0 up, 3 down); PMID 33346749
- FEZF2 (FEZ family zinc finger 2): ExTRI2, Pavlidis2021 (0 up, 3 down); PMID 25344075
- GATA6 (GATA binding protein 6): ExTRI2; PMID 24046324
- GLIS2 (GLIS family zinc finger 2): ExTRI2 (0 up, 2 down); PMID 29371181
- HOXB4 (homeobox B4): ExTRI2; PMID 12183370
- HOXB6 (homeobox B6): ExTRI2; PMID 12183370
- HOXB8 (homeobox B8): ExTRI2; PMID 12183370
- HOXB9 (homeobox B9): ExTRI2; PMID 12183370
- IRF4 (interferon regulatory factor 4): ExTRI2; PMID 34670117
- LTBP2 (latent transforming growth factor beta binding protein 2): ExTRI2; PMID 26450788
- MCL1 (MCL1 apoptosis regulator, BCL2 family member): ExTRI2; PMID 31000662
- MEI1 (meiotic double-stranded break formation protein 1): ExTRI2; PMID 26674308
- MEIS1 (Meis homeobox 1): Pavlidis2021; PMID 26674308
- MEIS2 (Meis homeobox 2): ExTRI2, Pavlidis2021 (1 up, 2 down); PMID 26674308, 24374176
- MTUS1 (microtubule associated scaffold protein 1): ExTRI2 (0 up, 2 down); PMID 38033505
- MYC (MYC proto-oncogene, bHLH transcription factor): ExTRI2; PMID 27057756, 29958106
- NANOG (Nanog homeobox): ExTRI2 (1 up, 1 down); PMID 23486062, 18493325
- NCAM1 (neural cell adhesion molecule 1): ExTRI2; PMID 32971117
- NFKB1 (nuclear factor kappa B subunit 1): ExTRI2; PMID 27317769
- POU5F1 (POU class 5 homeobox 1): ExTRI2 (1 up, 2 down); PMID 23486062, 18493325
- PPARG (peroxisome proliferator activated receptor gamma): ExTRI2; PMID 25533466
- PPARGC1A (PPARG coactivator 1 alpha): ExTRI2; PMID 26733201
- RRM1 (ribonucleotide reductase catalytic subunit M1): ExTRI2; PMID 24614341
- RSF1 (remodeling and spacing factor 1): ExTRI2; PMID 35121884
- SCN8A (sodium voltage-gated channel alpha subunit 8): ExTRI2; PMID 27317769
- SCNN1A (sodium channel epithelial 1 subunit alpha): ExTRI2, NTNU Curated (1 up, 3 down); PMID 24070375
- SIK1 (salt inducible kinase 1): ExTRI2 (0 up, 5 down); PMID 27911266, 35346195
- STRA8 (stimulated by retinoic acid 8): ExTRI2, NTNU Curated; PMID 23486062
- TP53 (tumor protein p53): ExTRI2 (0 up, 2 down); PMID 23319651, 23318437
- TP63 (tumor protein p63): ExTRI2; PMID 24742605
- TXNIP (thioredoxin interacting protein): ExTRI2 (0 up, 3 down); PMID 28029659
- UCP1 (uncoupling protein 1): ExTRI2; PMID 26733201
- UHRF1 (ubiquitin like with PHD and ring finger domains 1): ExTRI2; PMID 25533466

Targets with no sign in the literature, given a negative sign by the database's default rules (12):
- RASSF10 (Ras association domain family member 10): ExTRI2; PMID 34224728
- TCF7L1 (transcription factor 7 like 1): ExTRI2; PMID 37957244
- PRC1 (protein regulator of cytokinesis 1): ExTRI2; PMID 17620408
- LMNB2 (lamin B2): ExTRI2; PMID 27057756
- ESR1 (estrogen receptor 1): ExTRI2; PMID 36271315, 32548262
- RXRB (retinoid X receptor beta): ExTRI2; PMID 11580852
- KLF9 (KLF transcription factor 9): ExTRI2; PMID 34120140
- PRR7 (proline rich 7, synaptic): ExTRI2; PMID 38033505
- HBB (hemoglobin subunit beta): ExTRI2; PMID 27057756
- MDM2 (MDM2 proto-oncogene): ExTRI2; PMID 23318437
- GREB1 (growth regulating estrogen receptor binding 1): ExTRI2; PMID 34428304
- PTGDR (prostaglandin D2 receptor): ExTRI2; PMID 38033505

Regulator: RNF2 (ring finger protein 2)
